Caption: The regulation of MDM2 by chronic stress and neurohormones. Chronic stress increases the levels of neurohormones, including glucocorticoids and epinephrine, both of which activate MDM2 and inhibit p53 function through distinct signaling pathways. Glucocorticoids bind to a glucocorticoid receptor (GR) to induce the expression of SGK1, which phosphorylates and activates MDM2. Epinephrine functions through β2-adrenergic receptor (AR) to activate the PKA–β-arrestin-1 pathway, which then promotes AKT-mediated MDM2 activation.
Paper: The Regulation of Multiple p53 Stress Responses is Mediated through MDM2. Wenwei Hu, et al. Genes Cancer. 2012 Mar;3(3-4):199-208. PMC3494373, F7
Pathway figure: Regulation of MDM2 by chronic stress and neurohormones
